Classical Complement Pathway affected in the ovary of female LMB (by gene set enrichment analysis (GSEA))
Dietary exposure of 17-alpha ethinylestradiol modulates physiological endpoints and gene signaling pathways in female largemouth bass (Micropterus salmoides). Reyna-Cristina Colli-Dula, et al. Aquat Toxicol. ;156:148-160. PMC4252624, F6

Possible Homo sapiens genes, matched automatically to the figure's text: C1R, C1S, C4B, C6, C2, C7, C8A, C3, C5, C9, AR
